Altered transcriptome signature of phenotypically normal skin fibroblasts heterozygous for CDKN2A in familial melanoma: relevance to early intervention
Altered transcriptome signature of phenotypically normal skin fibroblasts heterozygous for CDKN2A in familial melanoma: relevance to early intervention. Meiyun Fan, et al. Oncotarget. 2013 Jan;4(1):128-141. PMC3702213, F9

The gene networks were generated using Ingenuity Pathway Analysis software. Genes upregulated or downregulated by UV in Group 3 were highlighted in red or green, respectively.
